SynGO synapse annotation of Dnmbp
GO-CAM causal activity model. Organism: Rattus norvegicus.
Rationale: Figure 3a: rat brain cryosections stained for Tuba (aka. Kiaa1010, gene DNMBP) by immunofluorescence showed co-localized with synaptic markers amphiphysin-1 (AMPH) and dynamin-1 (DNM1). "In addition, Tuba immunoreactivity was observed within neuronal cell bodies at locations that corresponded to the Golgi complex, as shown by counterstaining for the Golgi marker GM-130 (41.). However, high magnification observation indicated that GM-130 and Tuba did not have an overlapping distribution, suggesting that the two antigens localized to distinct Golgi complex subcompartments (Fig. 3A)." Figure 3b: immunogold EM showed Tuba (aka. Kiaa1010, gene DNMBP) particles at the periphery of the synaptic vesicle cluster in the presynaptic compartment. Figure 4: The N-terminal SH3 domains of Tuba (aka. Kiaa1010, gene DNMBP) bind dynamin-1 (DNM1). Dynamin, but not synaptotagmin, could be coprecipitated with Tuba from Triton X-100-solubilized rat brain extracts, demonstrating that the interaction can occur in vivo. Figure 5: The C-terminal SH3 domain (SH3-6) of Tuba binds various actin regulatory proteins. Authors validated Tuba interactors WAVE1 (gene WASF1), N-WASP (gene WASL), Mena (gene ENAH, 140-kDa neuron-specific isoform of Mena is described by uniprot accession Q03173-1). Figure 6: "Because the C terminus of mouse Tuba was identified as a binding partner of EVL in a yeast two-hybrid system (Fig. 1A) and the co-immunoprecipitation results demonstrated that Tuba and Mena interact in vivo, the Ena/VASP interaction was further characterized. Pull-down experiments with lysates prepared from Ena/VASP-deficient cells (referred to as D7 cells (34)) stably infected and sorted for equal expression of enhanced green fluorescent protein (EGFP) fusions of Mena, EVL, or VASP showed that the SH3-6 domain of Tuba bound to each of the three proteins, but more robustly to EVL and Mena (Fig. 6A)." Figure 8: The C-terminal SH3 domain of Tuba recruits F-actin. Figure 9: The DH domain of Tuba specifically catalyzes the activation of Cdc42. Experimental description: Results: "To determine the localization of Tuba in brain, where dynamin participates in the clathrin-mediated endocytosis of synaptic vesicles, rat brain cryosections were stained for Tuba by immunofluorescence." "Anti-Tuba polyclonal antibodies were generated by injecting rabbits with a glutathione S-transferase (GST) fusion protein encompassing the final 292 amino acids of human Tuba. "

Annotated activities:
1. activity of Dnmbp [confocal microscopy, electron microscopy, immunodetection assay: PMID 14506234]
   occurs in: synaptic vesicle [PMID 14506234]

Gene products: Dnmbp